Polymyxin B
KEGG compound C11612

Properties:
- Formula: C55H95N16O13R

Pathways:
- ABC transporters (map02010)
- Two-component system (map02020)

Classification:
- Compounds with biological roles > Antibiotics > Polyketides and nonribosomal peptides > Non-ribosomal peptides

Comment:
- Generic compound
- Polymyxin B1 (R = CH3)
- Polymyxin B2 (R = H)
- Same as: D08401

Cross-references:
- CAS: 1404-26-8
- PubChem: 13777
- ChEBI: 59063
- J-GLOBAL: J301.776A
